MNXR136671: L-Gulonolactone transport in via proton symport

Reaction: PMF (MNXM01) [side 1] + L-gulono-1,4-lactone (MNXM1105120) [side 1] = PMF (MNXM01) [side 2] + L-gulono-1,4-lactone (MNXM1105120) [side 2]
Mass and charge balanced. Transport between compartments.
Compounds:
- PMF (MNXM01; mnx:PMF), H, charge 1, SMILES [H+]
- L-gulono-1,4-lactone (MNXM1105120; chebi:17587), C6H10O6, charge 0, SMILES O=C1O[C@H]([C@@H](O)CO)[C@H](O)[C@@H]1O

The same reaction in each source database:
- ModelSEED rxn11399 (L-Gulonolactone transport in via proton symport): H+ [outside] + L-Gulonolactone [outside] = H+ [inside] + L-Gulonolactone [inside]
